MNXR109806: deacetylisoipecoside dopamine-lyase

Reaction: dopamine + secologanin = deacetylisoipecoside + H2O
Mass and charge balanced.
Compounds:
- dopamine (MNXM205; chebi:59905), C8H12NO2, charge 1, SMILES [NH3+]CCC1=CC=C(O)C(O)=C1
- secologanin (MNXM823; chebi:18002), C17H24O10, charge 0, SMILES C=C[C@H]1[C@H](O[C@@H]2O[C@H](CO)[C@@H](O)[C@H](O)[C@H]2O)OC=C(C(=O)OC)[C@H]1CC=O
- deacetylisoipecoside (MNXM3253; chebi:58091), C25H34NO11, charge 1, SMILES C=C[C@H]1[C@H](O[C@@H]2O[C@H](CO)[C@@H](O)[C@H](O)[C@H]2O)OC=C(C(=O)OC)[C@H]1C[C@@H]1[NH2+]CCC2=C1C=C(O)C(O)=C2
- H2O (WATER; mnx:WATER), H2O, charge 0, SMILES [H]O[H]
EC numbers: 3.5.99.15 (deacetylisoipecoside synthase); 4.3.3.3 (Transferred entry: 3.5.99.15)

The same reaction in each source database:
- KEGG R05750 (deacetylisoipecoside dopamine-lyase): Dopamine + Secologanin <=> Deacetylisoipecoside + H2O
- MetaCyc 4.3.3.3-RXN: dopamine + secologanin => H2O + deacetylisoipecoside
- Rhea 21756: deacetylisoipecoside + H2O = secologanin + dopamine
- ModelSEED rxn04007 (deacetylisoipecoside dopamine-lyase; R05750; deacetylisoipecoside dopamine-lyase (secologanin-forming); deacetylisoipecoside synthase): Secologanin + Dopamine = H2O + Deacetylisoipecoside
